Organism: Pongo abelii (Sumatran orangutan) (Pongo pygmaeus abelii)

Member: Glycogen [starch] synthase, muscle, gene GYS1, UniProt Q5R9H0, EC 2.4.1.11
  [(1->4)-alpha-D-glucosyl](n) + UDP-alpha-D-glucose => [(1->4)-alpha-D-glucosyl](n+1) + UDP + H(+) [RHEA:18549]
  Regulation: Allosteric activation by glucose-6-phosphate. Phosphorylation reduces the activity towards UDP-glucose. When in the non-phosphorylated state, glycogen synthase does not require glucose-6-phosphate as an allosteric activator; when phosphorylated it does (By similarity).
  Evidence for the pathway: by similarity

Pathway: glycogen biosynthesis (glycan biosynthesis) in Pongo abelii (Sumatran orangutan) (Pongo pygmaeus abelii).
